Organism: Geobacter metallireducens (strain ATCC 53774 / DSM 7210 / GS-15)

Sub-pathway: phosphatidylethanolamine from CDP-diacylglycerol
Step 2 of 2: Phosphatidylserine decarboxylase proenzyme, gene psd (Gmet_1263), UniProt Q39W75, EC 4.1.1.65
  a 1,2-diacyl-sn-glycero-3-phospho-L-serine + H(+) = a 1,2-diacyl-sn-glycero-3-phosphoethanolamine + CO2 [RHEA:20828]
  Cofactors: pyruvate
  Location: Cell membrane; Peripheral membrane protein
  Function: Catalyzes the formation of phosphatidylethanolamine (PtdEtn) from phosphatidylserine (PtdSer).
  Evidence for the pathway: by sequence model

Pathway: phosphatidylethanolamine biosynthesis (phospholipid metabolism) in Geobacter metallireducens (strain ATCC 53774 / DSM 7210 / GS-15).
